Organism: Pseudomonas aeruginosa PAO1
Location: Unknown
General function: transport
Specific function: transporter activity

Protein: hypothetical protein (PA2902)